LTBP2 (Homo sapiens): relations recorded in Comparative Toxicogenomics Database
Pathway Commons computed the links between genes from records about chemicals. Many just mean that two genes share a chemical or a treatment in the cited papers.

LTBP2 has its expression controlled by TGFB1 [PMID 30165855].
LTBP2 has its state changed by AQP7 [PMID 11972053, 32406909]; AQP9 [PMID 11972053, 19341753, 32406909]; AS3MT [PMID 28537708, 32406909]; CTSL [PMID 23968587, 32406909]; GSTO1 [PMID 16930657, 32406909]; PNP [PMID 12928150, 19248796, 32406909]; SLCO1B1 [PMID 16479312, 32406909].
LTBP2 is affected by 17beta-estradiol [PMID 30165855]; Arsenic [PMID 25304211]; BKM120 [PMID 36139627]; Bisphenol B [PMID 34186270]; Copper [PMID 20971185]; Resveratrol [PMID 23557933]; T-2 toxin [PMID 31863870]; Zinc deficiency [PMID 22171008]; acrylamide [PMID 32763439]; aflatoxin B1 [PMID 30157460]; aristolochic acid A [PMID 33212167]; arsenite(3-) [PMID 32406909]; benzo[a]pyrene [PMID 20064835, 27901495]; benzo[e]pyrene [PMID 30157460]; bisphenol F [PMID 34186270]; cadmium dichloride [PMID 26472689]; calcitriol [PMID 16002434]; carbamazepine [PMID 25979313]; chloropicrin [PMID 28476498]; cobalt dichloride [PMID 19320972]; colforsin daropate hydrochloride [PMID 15313392]; crocidolite asbestos [PMID 29553831]; cyclosporin A [PMID 27989131]; deoxynivalenol [PMID 31863870]; dexamethasone [PMID 25047013].
LTBP2 is affected by dimethylarsinous acid [PMID 23487506]; doxorubicin [PMID 29803840]; entinostat [PMID 27188386]; folic acid [PMID 21867686]; methapyrilene [PMID 30157460]; methylarsonous acid [PMID 23487506]; nickel atom [PMID 24768652, 25583101]; nickel sulfate [PMID 22714537]; potassium chromate [PMID 22714537]; sotorasib [PMID 36139627]; sunitinib [PMID 31533062]; tamoxifen [PMID 14699072]; tert-butyl hydroperoxide [PMID 15336504]; titanium dioxide [PMID 27760801, 34973136]; trametinib [PMID 36139627]; urethane [PMID 28818685]; valproic acid [PMID 25979313, 29154799, 29427782].
LTBP2 is in a complex with G3BP1.